butylbenzyl phthalate
Xenopus laevis, Comparative Toxicogenomics Database, MeSH C027561

Interactions in context:
- butylbenzyl phthalate inhibits the reaction [[6-fluorotestosterone co-treated with Norgestrel] binds to and results in increased activity of AR.L protein] (PMID 33049310)
- butylbenzyl phthalate binds to and results in increased activity of ESR1.L protein (PMID 33049310)
- butylbenzyl phthalate binds to and results in increased activity of ESR2.L protein (PMID 33049310)
- butylbenzyl phthalate binds to and results in increased activity of THRA.L protein (PMID 33049310)
- butylbenzyl phthalate inhibits the reaction [Triiodothyronine results in increased expression of THRB mRNA] (PMID 16179385)
